Organism: Homo sapiens

Function:
High affinity receptor for melatonin. Likely to mediates the reproductive and circadian actions of melatonin. The activity of this receptor is mediated by pertussis toxin sensitive G proteins that inhibit adenylate cyclase activity

Enzyme or complex: MTNR1A homodimer complex (Melatonin receptor type 1A, MTNR1A, UniProt P48039)